Candidate Homo sapiens genes, from OCR of the figure and alias matching: EIF4EBP1, MTOR, RPTOR, MAPK3, MICE, MAP2K1, MAPK1, MKNK1, MKNK2, EIF4E, EIF4E2, EIF4E3

Caption: A) Diagrams of the mTORC1 signaling pathway evaluated in this study. B) Diagram of the ERK1–2 MAPK signaling pathway. C) Diagram of the experimental design for the Cana treatments
Paper: Canagliflozin shares common mTOR and MAPK signaling mechanisms with other lifespan extension treatments. Eric Jiang, et al. Life Sci. 2024 Aug 23;328(NA). PMC11351721, F1
Pathway figure: A) Diagrams of the mTORC1 signaling pathway evaluated in this study
